Pathway: heme O biosynthesis
Organism: Shigella sonnei (strain Ss046)

Class: Porphyrin-containing compound metabolism

Sub-pathway: heme O from protoheme
Step 1 of 1: Protoheme IX farnesyltransferase, gene cyoE (SSON_0411), UniProt Q3Z4X5, EC 2.5.1.141
  heme b + (2E,6E)-farnesyl diphosphate + H2O = Fe(II)-heme o + diphosphate [RHEA:28070]
  Location: Cell inner membrane; Multi-pass membrane protein
  Function: Converts heme B (protoheme IX) to heme O by substitution of the vinyl group on carbon 2 of heme B porphyrin ring with a hydroxyethyl farnesyl side group.
  Evidence for the pathway: by sequence model
